Altered metabolic pathways and associated circRNAs in cancer
CircRNAs in cancer metabolism: a review. Tao Yu, et al. J Hematol Oncol. 2019;12:90. PMC6727394, F1

Schematic representation of altered metabolic pathways and associated circRNAs in cancer. The characteristic features include two aspects. First, it illustrates deregulated uptake of glucose and amino acids, overactive fatty acid synthesis and oxidation, and NADPH overproduction. Second, it shows how circRNAs interact with these metabolic pathways by enzymes and TFs. HIF1-α and c-myc can adjust the Warburg effect-relevant enzymes and transporters. The majority of circRNAs can antagonize miRNAs to indirectly produce effects. In addition, circ-Amotl1 and circ_FBXW7 can directly affect TFs. The circRNAs in the dark blue rounded rectangle are considered to function in cancer cells, while the circRNAs in the light blue rounded rectangle are just proved to function in normal cells. miRNAs are in the green rectangle; the components affecting metabolism are in faint yellow rectangle. The positive relationships are shown by arrows, and the negative relationships are shown by short dashes. ACC, acetyl-COA carboxylase; ACSL, acyl-CoA synthetases; ASCT2, neutral amino acid transporter2; BC, breast cancer; CPT1, carnitine palmitoyltransferase 1; CRC, colorectal cancer; FAO, fatty acids β-oxidation; FASN, fatty acid synthase; FAT, fatty acid translocase; GLS, glutaminase; GLUD1, glutamate dehydrogenase; GLUT, glutamate dehydrogenase; HCC, hepatocellular carcinoma; HK, hexokinase; LDHA, lactate dehydrogenase A; LUAD, lung adenocarcinoma; MCT. monocarboxylate transporter; PCa, prostate cancer; PDH, pyruvate dehydrogenase; PDK, pyruvate dehydrogenase kinase; PFK, 6-phosphfructa-1-kinase; PKM2, Pyruvate kinase isozymes M2; PPP, pentose phosphate pathway; α-KG, α-ketoglutarate. (Red lines, catabolic pathways; orange lines, glutamine pathways; green lines, lipid pathways)

Text mining of the figure suggests these Homo sapiens genes: FASN, NDUFA13, GLS, GLUD1, LDHA, ACY1
Text mining of the figure suggests these Mus musculus genes: Myc, Hk, Fasn, Acc, Gls, Glud1, Ldha, Acy1, fa
